Relations of Homo sapiens 3-oxotetradecanoyl-CoA(4-) in HumanCyc, through Pathway Commons
These relations were computed from reaction records, so a cited paper may support only one of the underlying steps.

3-oxotetradecanoyl-CoA(4-) is produced from lauroyl-CoA(4-); malonyl-CoA(5-).